GSK3235025
Mus musculus, Comparative Toxicogenomics Database, MeSH C000599896

GSK3235025 results in decreased expression of protein:
- Casp1, Il1b, Nlrp3, Prmt5, Pycard (PMID 31885778)

GSK3235025 results in decreased expression of protein alternative form:
- Casp4, Gsdmd (PMID 31885778)

GSK3235025 results in decreased expression of mRNA:
- Cxcl10, Rsad2 (PMID 28302565)

GSK3235025 results in decreased methylation of promoter:
- Cxcl10, Rsad2 (PMID 28302565)

GSK3235025 results in decreased activity of protein:
- Prmt5 (PMID 28302565)

Interactions in context:
- GSK3235025 inhibits the reaction [TNFSF11 protein results in increased expression of ACP5 mRNA] (PMID 28302565)
- GSK3235025 inhibits the reaction [TNFSF11 protein results in increased expression of FOS protein] (PMID 28302565)
- GSK3235025 inhibits the reaction [TNFSF11 protein results in increased phosphorylation of MAPK1 protein] (PMID 28302565)
- GSK3235025 inhibits the reaction [TNFSF11 protein results in increased phosphorylation of MAPK3 protein] (PMID 28302565)
- GSK3235025 inhibits the reaction [TNFSF11 protein results in increased expression of MMP9 mRNA] (PMID 28302565)
- GSK3235025 inhibits the reaction [TNFSF11 protein results in increased phosphorylation of RELA protein] (PMID 28302565)

Effects on cell and tissue processes:
- GSK3235025 results in decreased bone resorption, in Femur, Tibia, Bone Marrow, Bone Marrow Cells, Cells, Cultured (PMID 28302565)
- CXCL10 protein inhibits the reaction [GSK3235025 results in decreased osteoclast differentiation], in Femur, Tibia, Bone Marrow, Bone Marrow Cells, Cells, Cultured (PMID 28302565)
- GSK3235025 results in decreased osteoclast differentiation, in Femur, Tibia, Bone Marrow, Bone Marrow Cells, Cells, Cultured (PMID 28302565)
- GSK3235025 results in increased positive regulation of superoxide dismutase activity, in Kidney (PMID 31885778)
